Pathway: peptidoglycan biosynthesis
Organism: Mycobacterium tuberculosis (strain ATCC 25618 / H37Rv)

Class: Cell wall biogenesis

Member: L,D-transpeptidase 4, gene Rv0192, UniProt O07436, EC 2.3.2.-
  Regulation: Is irreversibly inactivated by the beta-lactam carbapenems via the formation of a covalent adduct resulting from acylation of the catalytic Cys; imipenem is the most efficient drug for in vitro LdtMt4 inactivation.
  Function: Generates 3->3 cross-links in peptidoglycan, catalyzing the cleavage of the mDap(3)-D-Ala(4) bond of a tetrapeptide donor stem and the formation of a bond between the carbonyl of mDap(3) of the donor stem and the side chain of mDap(3) of the acceptor stem. Is specific for donor substrates containing a stem tetrapeptide since it cannot use pentapeptide stems.
Member: Bifunctional aminodeoxychorismate lyase / D-amino acid transaminase, gene Rv0812, UniProt Q79FW0, EC 2.6.1.21, 4.1.3.38
  4-amino-4-deoxychorismate = 4-aminobenzoate + pyruvate + H(+) [RHEA:16201] PMID:33950161
  D-alanine + 2-oxoglutarate = D-glutamate + pyruvate [RHEA:15869] PMID:33950161
  Cofactors: pyridoxal 5'-phosphate
  Function: Bifunctional enzyme that catalyzes two enzymatic reactions in biochemically unrelated pathways: acts as an aminodeoxychorismate (ADC) lyase (ADCL) in folate biosynthesis, converting 4-amino-4-deoxychorismate (ADC) to 4-aminobenzoate (PABA), and as a D-amino acid transaminase (DAAT) in peptidoglycan (PG) biosynthesis (PubMed:33950161). DAAT activity is strictly restricted to D-alanine and D-glutamate (PubMed:33950161). May function as a metabolic toggle that alternates between ADCL and DAAT activity, prioritizing the former over the latter in response to substrate accumulation (PubMed:33950161). Bifunctionality of this enzyme provides a failsafe mechanism for a metabolic coupling between nucleic acid and cell wall biosynthesis that appears to ensure prioritization of PABA production over D-alanine/D-glutamate biosynthesis (PubMed:33950161).
  Evidence for the pathway: curator inference (PMID:33950161)
Member: Probable L,D-transpeptidase 3, gene Rv1433, UniProt O06825, EC 2.3.2.-
  Regulation: Is irreversibly inactivated by the beta-lactam carbapenems via the formation of a covalent adduct resulting from acylation of the catalytic Cys (PubMed:24041897, PubMed:30556998). Imipenem is the most efficient drug for in vitro LdtMt3/Rv1433 inactivation (PubMed:24041897).
  Function: Probable L,D-transpeptidase that may perform as-yet-unknown cross-linking reactions in M.tuberculosis. Is not able to generate 3->3 cross-links in peptidoglycan, using tetrapeptide stems as acyl donor substrates. May function in the anchoring of proteins to peptidoglycan.
Member: D-alanyl-D-alanine carboxypeptidase DacB1, gene dacB1 (Rv3330), UniProt O53380, EC 3.4.16.-
  Regulation: Inhibited by the beta-lactam antibiotic meropenem.
  Location: Cell membrane; Single-pass membrane protein
  Function: Probably cleaves the terminal D-Ala-D-Ala dipeptide of the peptidoglycan stem peptide (Probable). Shows weak D,D-carboxypeptidase activity in vitro (PubMed:22906310). Acts on the synthetic penta-peptide substrate Penta-DAP (L-Ala-gamma-D-Gln-DAP-D-Ala-D-Ala) (PubMed:22906310). The catalytic domain binds weakly to peptidoglycan in vitro (PubMed:25551456).
  Evidence for the pathway: curator inference
Member: D-alanyl-D-alanine carboxypeptidase DacB2, gene dacB2 (Rv2911), UniProt I6Y204, EC 3.4.16.-
  Regulation: Inhibited by the beta-lactam antibiotic meropenem (PubMed:22906310). Inhibited by the non-specific inhibitor phenylmethylsulfonyl fluoride (PMSF) (Probable).
  Location: Periplasm
  Function: Probably cleaves the terminal D-Ala-D-Ala dipeptide of the peptidoglycan stem peptide (Probable). Shows significant D,D-carboxypeptidase activity in vitro (PubMed:22906310). Acts on the synthetic penta-peptide substrate Penta-DAP (L-Ala-gamma-D-Gln-DAP-D-Ala-D-Ala). Also shows weak activity on Penta-Lys (L-Ala-gamma-Glu-L-Lys-D-Ala-D-Ala) (PubMed:22906310). The catalytic domain binds weakly to peptidoglycan in vitro (PubMed:25551456). Plays an important role in the maintenance of colony morphology and cell wall permeability and integrity (PubMed:25467937).
  Evidence for the pathway: curator inference (PMID:25467937)
Member: D-alanine--D-alanine ligase, gene ddl (Rv2981c), UniProt P9WP31, EC 6.3.2.4
  2 D-alanine + ATP = D-alanyl-D-alanine + ADP + phosphate + H(+) [RHEA:11224] PMID:20956591, PMID:23286234
  Cofactors: Mg(2+), Mn(2+)
  Regulation: Is inhibited by the antituberculous drug D-cycloserine (DCS), which is a structural analog of D-alanine (PubMed:20956591, PubMed:23286234). Is activated by K(+) (PubMed:23286234).
  Location: Cytoplasm
  Function: Catalyzes the ATP-driven ligation of two D-alanine molecules to form the D-alanyl-D-alanine dipeptide. This molecule is a key building block in peptidoglycan biosynthesis.
  Evidence for the pathway: curator inference (PMID:20956591, PMID:23286234)
Member: Probable peptidoglycan glycosyltransferase FtsW, gene ftsW (Rv2154c), UniProt P9WN97, EC 2.4.99.28
  [GlcNAc-(1->4)-Mur2Ac(oyl-L-Ala-gamma-D-Glu-L-Lys-D-Ala-D-Ala)](n)-di-trans,octa-cis-undecaprenyl diphosphate + beta-D-GlcNAc-(1->4)-Mur2Ac(oyl-L-Ala-gamma-D-Glu-L-Lys-D-Ala-D-Ala)-di-trans,octa-cis-undecaprenyl diphosphate = [GlcNAc-(1->4)-Mur2Ac(oyl-L-Ala-gamma-D-Glu-L-Lys-D-Ala-D-Ala)](n+1)-di-trans,octa-cis-undecaprenyl diphosphate + di-trans,octa-cis-undecaprenyl diphosphate + H(+) [RHEA:23708]
  Location: Cell membrane; Multi-pass membrane protein
  Function: Peptidoglycan polymerase that is essential for cell division.
  Evidence for the pathway: by similarity
Member: L,D-transpeptidase 1, gene ldtA (Rv0116c), UniProt O53638, EC 2.3.2.-
  Regulation: Is irreversibly inactivated by the beta-lactams carbapenems via the formation of a covalent adduct resulting from acylation of the catalytic Cys; ertapenem and imipenem are the most efficient drugs for in vitro LdtMt1 inactivation. Cephalosporins (cefotaxime, cephalothin, and ceftriaxone) also form covalent adducts with LdtMt1, although the acylation reaction was 7- to 1,000-fold slower and leads to elimination of one of the drug side chains. A high drug concentration (360 uM) of ceftriaxone is required for full inhibition of enzyme activity. Is not inhibited by ampicillin.
  Location: Periplasm
  Function: Generates 3->3 cross-links in peptidoglycan, catalyzing the cleavage of the mDap(3)-D-Ala(4) bond of a tetrapeptide donor stem and the formation of a bond between the carbonyl of mDap(3) of the donor stem and the side chain of mDap(3) of the acceptor stem. Is specific for donor substrates containing a stem tetrapeptide since it cannot use pentapeptide stems. Is thought to play a role in adaptation to the nonreplicative state of M.tuberculosis.
Member: L,D-transpeptidase 2, gene ldtB (Rv2518c), UniProt I6Y9J2, EC 2.3.2.-
  Regulation: Is irreversibly inactivated by the beta-lactams carbapenems via the formation of a covalent adduct resulting from acylation of the catalytic Cys; imipenem is the most efficient drug for in vitro LdtMt2 inactivation.
  Location: Cell membrane; Lipid-anchor
  Function: Generates 3->3 cross-links in peptidoglycan, catalyzing the cleavage of the mDap(3)-D-Ala(4) bond of a tetrapeptide donor stem and the formation of a bond between the carbonyl of mDap(3) of the donor stem and the side chain of mDap(3) of the acceptor stem. Is specific for donor substrates containing a stem tetrapeptide since it cannot use pentapeptide stems.
Member: L,D-transpeptidase 5, gene lprQ (Rv0483), UniProt P9WKV3, EC 2.3.2.-
  Regulation: In contrast to other LDT paralogs, LdtMt5 is not inactivated by the beta-lactam carbapenems; beta-lactam carbapenems form covalent adducts with other LDT paralogs but the formation of covalent adducts was not detected for LdtMt5.
  Function: Generates 3->3 cross-links in peptidoglycan, catalyzing the cleavage of the mDap(3)-D-Ala(4) bond of a tetrapeptide donor stem and the formation of a bond between the carbonyl of mDap(3) of the donor stem and the side chain of mDap(3) of the acceptor stem. Is specific for donor substrates containing a stem tetrapeptide since it cannot use pentapeptide stems.
Member: Phospho-N-acetylmuramoyl-pentapeptide-transferase, gene mraY (Rv2156c), UniProt P9WMW7, EC 2.7.8.13
  UDP-N-acetyl-alpha-D-muramoyl-L-alanyl-gamma-D-glutamyl-meso-2,6-diaminopimeloyl-D-alanyl-D-alanine + di-trans,octa-cis-undecaprenyl phosphate = di-trans,octa-cis-undecaprenyl diphospho-N-acetyl-alpha-D-muramoyl-L-alanyl-D-glutamyl-meso-2,6-diaminopimeloyl-D-alanyl-D-alanine + UMP [RHEA:28386]
  Cofactors: Mg(2+)
  Location: Cell membrane; Multi-pass membrane protein
  Evidence for the pathway: by sequence model
Member: UDP-N-acetylglucosamine 1-carboxyvinyltransferase, gene murA (Rv1315), UniProt P9WJM1, EC 2.5.1.7
  phosphoenolpyruvate + UDP-N-acetyl-alpha-D-glucosamine = UDP-N-acetyl-3-O-(1-carboxyvinyl)-alpha-D-glucosamine + phosphate [RHEA:18681]
  Location: Cytoplasm
  Evidence for the pathway: by sequence model
Member: UDP-N-acetylenolpyruvoylglucosamine reductase, gene murB (Rv0482), UniProt P9WJL9, EC 1.3.1.98
  UDP-N-acetyl-alpha-D-muramate + NADP(+) = UDP-N-acetyl-3-O-(1-carboxyvinyl)-alpha-D-glucosamine + NADPH + H(+) [RHEA:12248]
  Cofactors: FAD
  Location: Cytoplasm
  Function: Cell wall formation.
Member: UDP-N-acetylmuramate--L-alanine ligase, gene murC (Rv2152c), UniProt P9WJL7, EC 6.3.2.8
  UDP-N-acetyl-alpha-D-muramate + L-alanine + ATP = UDP-N-acetyl-alpha-D-muramoyl-L-alanine + ADP + phosphate + H(+) [RHEA:23372]
  Location: Cytoplasm
  Evidence for the pathway: by sequence model
Member: UDP-N-acetylmuramoylalanine--D-glutamate ligase, gene murD (Rv2155c), UniProt P9WJL5, EC 6.3.2.9
  UDP-N-acetyl-alpha-D-muramoyl-L-alanine + D-glutamate + ATP = UDP-N-acetyl-alpha-D-muramoyl-L-alanyl-D-glutamate + ADP + phosphate + H(+) [RHEA:16429]
  Location: Cytoplasm
  Evidence for the pathway: by sequence model
Member: UDP-N-acetylmuramoyl-L-alanyl-D-glutamate--2,6-diaminopimelate ligase, gene murE (Rv2158c), UniProt P9WJL3, EC 6.3.2.13
  UDP-N-acetyl-alpha-D-muramoyl-L-alanyl-D-glutamate + meso-2,6-diaminopimelate + ATP = UDP-N-acetyl-alpha-D-muramoyl-L-alanyl-gamma-D-glutamyl-meso-2,6-diaminopimelate + ADP + phosphate + H(+) [RHEA:23676]
  Cofactors: Mg(2+)
  Location: Cytoplasm
  Evidence for the pathway: by sequence model
Member: UDP-N-acetylmuramoyl-tripeptide--D-alanyl-D-alanine ligase, gene murF (Rv2157c), UniProt P9WJL1, EC 6.3.2.10
  D-alanyl-D-alanine + UDP-N-acetyl-alpha-D-muramoyl-L-alanyl-gamma-D-glutamyl-meso-2,6-diaminopimelate + ATP = UDP-N-acetyl-alpha-D-muramoyl-L-alanyl-gamma-D-glutamyl-meso-2,6-diaminopimeloyl-D-alanyl-D-alanine + ADP + phosphate + H(+) [RHEA:28374]
  Location: Cytoplasm
  Evidence for the pathway: by sequence model
Member: UDP-N-acetylglucosamine--N-acetylmuramyl-(pentapeptide) pyrophosphoryl-undecaprenol N-acetylglucosamine transferase, gene murG (Rv2153c), UniProt P9WJK9, EC 2.4.1.227
  di-trans,octa-cis-undecaprenyl diphospho-N-acetyl-alpha-D-muramoyl-L-alanyl-D-glutamyl-meso-2,6-diaminopimeloyl-D-alanyl-D-alanine + UDP-N-acetyl-alpha-D-glucosamine = di-trans,octa-cis-undecaprenyl diphospho-[N-acetyl-alpha-D-glucosaminyl-(1->4)]-N-acetyl-alpha-D-muramoyl-L-alanyl-D-glutamyl-meso-2,6-diaminopimeloyl-D-alanyl-D-alanine + UDP + H(+) [RHEA:31227]
  Location: Cell membrane; Peripheral membrane protein; Cytoplasmic side
  Evidence for the pathway: by sequence model
Member: Glutamate racemase, gene murI (Rv1338), UniProt P9WPW9, EC 5.1.1.3
  L-glutamate = D-glutamate [RHEA:12813]
  Evidence for the pathway: by sequence model
Member: Peptidoglycan D,D-transpeptidase PbpA, gene pbpA (Rv0016c), UniProt P9WKD1, EC 3.4.16.4
  Preferential cleavage: (Ac)2-L-Lys-D-Ala-|-D-Ala. Also transpeptidation of peptidyl-alanyl moieties that are N-acyl substituents of D-alanine. PMID:29530985
  Regulation: Inhibited by the antibiotics imipenem, penicillin G, and ceftriaxone.
  Location: Cell inner membrane; Single-pass type II membrane protein
  Evidence for the pathway: curator inference (PMID:29530985)
Member: Penicillin-binding protein PbpB, gene pbpB (Rv2163c), UniProt L0T911
  Location: Cell membrane; Single-pass membrane protein
  Function: Synthesis of cross-linked peptidoglycan from the lipid intermediates.
Member: Peptidoglycan editing factor PgeF, gene pgeF (Rv2149c), UniProt P9WKD5, EC 3.5.-.-
  Cofactors: Cu(2+), Zn(2+)
  Location: Cytoplasm
  Function: Proofreading amidase that contributes to the maintenance of cell wall composition and integrity (By similarity). It prevents the mis-incorporation of both L-serine and glycine containing precursors into the peptidoglycan (PG) sacculi (By similarity). Acts by hydrolyzing UDP-N-acetylmuramoyl-L-serine (UDP-MurNAc-L-Ser) to release L-serine and UDP-N-acetylmuramoyl-glycine (UDP-MurNAc-Gly) to release glycine, thereby preventing the mis-incorporation of these amino acids into the PG and ensuring that only the correct PG precursor, UDP-MurNAc-L-Ala, is incorporated (By similarity).
  Evidence for the pathway: by similarity
Member: Penicillin-binding protein A1, gene ponA1 (Rv0050), UniProt P71707, EC 2.4.99.28, 3.4.16.4
  [GlcNAc-(1->4)-Mur2Ac(oyl-L-Ala-gamma-D-Glu-L-Lys-D-Ala-D-Ala)](n)-di-trans,octa-cis-undecaprenyl diphosphate + beta-D-GlcNAc-(1->4)-Mur2Ac(oyl-L-Ala-gamma-D-Glu-L-Lys-D-Ala-D-Ala)-di-trans,octa-cis-undecaprenyl diphosphate = [GlcNAc-(1->4)-Mur2Ac(oyl-L-Ala-gamma-D-Glu-L-Lys-D-Ala-D-Ala)](n+1)-di-trans,octa-cis-undecaprenyl diphosphate + di-trans,octa-cis-undecaprenyl diphosphate + H(+) [RHEA:23708]
  Preferential cleavage: (Ac)2-L-Lys-D-Ala-|-D-Ala. Also transpeptidation of peptidyl-alanyl moieties that are N-acyl substituents of D-alanine.
  Location: Cell membrane; Single-pass membrane protein
  Function: Cell wall formation. Synthesis of cross-linked peptidoglycan from the lipid intermediates. The enzyme has a penicillin-insensitive transglycosylase N-terminal domain (formation of linear glycan strands) and a penicillin-sensitive transpeptidase C-terminal domain (cross-linking of the peptide subunits) (By similarity). Has little peptidoglycan hydrolytic activity; however it inhibits the synergistic peptidoglycan hydrolysis of RipA plus RpfB.
Member: Penicillin-binding protein A2, gene ponA2 (Rv3682), UniProt I6YGX2, EC 2.4.99.28, 3.4.16.4
  [GlcNAc-(1->4)-Mur2Ac(oyl-L-Ala-gamma-D-Glu-L-Lys-D-Ala-D-Ala)](n)-di-trans,octa-cis-undecaprenyl diphosphate + beta-D-GlcNAc-(1->4)-Mur2Ac(oyl-L-Ala-gamma-D-Glu-L-Lys-D-Ala-D-Ala)-di-trans,octa-cis-undecaprenyl diphosphate = [GlcNAc-(1->4)-Mur2Ac(oyl-L-Ala-gamma-D-Glu-L-Lys-D-Ala-D-Ala)](n+1)-di-trans,octa-cis-undecaprenyl diphosphate + di-trans,octa-cis-undecaprenyl diphosphate + H(+) [RHEA:23708]
  Preferential cleavage: (Ac)2-L-Lys-D-Ala-|-D-Ala. Also transpeptidation of peptidyl-alanyl moieties that are N-acyl substituents of D-alanine.
  Location: Cell membrane; Single-pass membrane protein
  Evidence for the pathway: by similarity
Member: Peptidoglycan glycosyltransferase RodA, gene rodA (Rv0017c), UniProt P9WN99, EC 2.4.99.28
  [GlcNAc-(1->4)-Mur2Ac(oyl-L-Ala-gamma-D-Glu-L-Lys-D-Ala-D-Ala)](n)-di-trans,octa-cis-undecaprenyl diphosphate + beta-D-GlcNAc-(1->4)-Mur2Ac(oyl-L-Ala-gamma-D-Glu-L-Lys-D-Ala-D-Ala)-di-trans,octa-cis-undecaprenyl diphosphate = [GlcNAc-(1->4)-Mur2Ac(oyl-L-Ala-gamma-D-Glu-L-Lys-D-Ala-D-Ala)](n+1)-di-trans,octa-cis-undecaprenyl diphosphate + di-trans,octa-cis-undecaprenyl diphosphate + H(+) [RHEA:23708] PMID:29530985
  Regulation: Phosphorylation at Thr-463 may be important for modulating interactions with other cell division proteins, thus regulating the cell division process.
  Location: Cell inner membrane; Multi-pass membrane protein
  Evidence for the pathway: curator inference (PMID:29530985)
